Other targets of pVHL in ccRCC and SNC hemangioblastomas
Genetics, Pathophysiology, and Current Challenges in Von Hippel–Lindau Disease Therapeutics. Laura Gómez-Virgilio, et al. Diagnostics (Basel). 2024 Sep;14(17). PMC11393980, F8

Other targets of pVHL in ccRCC and SNC hemangioblastomas. (a) ccRCC. (1) Loss of pVHL stabilizes HIF-α at enhancers, recruits p300 to maintain H3K27 acetylation, and up-regulates ZNF395. ZNF395 promotes tumorigenesis of ccRCC. (2) ZHX2 and SFMBT1 are novel pVHL substrates. ZHX2 promotes NF-kB activation, and thus cell growth in ccRCC. On the other hand, ZHX2 also activates the MAPK/ERK signal pathway, facilitating several cell functions in addition to causing drug resistance. SFMBT1 promotes SPHK1 expression that contributes to the oncogenic phenotype. (3) RSUME sumoylates pVHL mutants. This post-translational modification stabilizes HIF-α, and thus enhances VEGF action promoting vascularized tumors. (4) Loss of pVHL hyperactivates TBK1 phosphorylating p62 and promotes renal tumorigenesis. (b) SNC hemangioblastomas. (1) The pVHL mutant does not ubiquitinate STAT and JAK2. It activates the JAK-STAT signaling pathway, thus differentiating hemangioblast progenitor cells into neoplastic cells. (a) https://app.biorender.com/illustrations/6153323d222f2b00a627ee06 (accessed on 28 January 2022); (b) https://app.biorender.com/illustrations/61538464cf0d5b009562fb32 (accessed on 28 January 2022)

Possible Homo sapiens genes, matched automatically to the figure's text: ZHX2, SFMBT1, TBK1, JAK2, ZNF395, SPHK1
